# Mephentermine
KEGG compound C07889

[Properties]
Formula: C11H17N
Exact mass: 163.1361
Mol weight: 163.26

[Comment]
Same as: D08180

[Cross-references]
CAS: 100-92-5
PubChem: 10091
ChEBI: 6755
J-GLOBAL: J4.989A
